Glycan: (Gal)2 (GlcNAc)2 (S)1
KEGG glycan G13033

[Properties]
* Mass: 828.8
* Composition: (Gal)2 (GlcNAc)2 (S)1

[Cross-references]
* GlyTouCan: G20239CJ
* JCGGDB: JCGG-STR016151
